Leukotriene B4 degradation in Mus musculus (Mouse)

Class: Lipid metabolism

Member: Leukotriene-B4 omega-hydroxylase 3, gene Cyp4f14, UniProt Q9EP75, EC 1.14.14.94
  leukotriene B4 + reduced [NADPH--hemoprotein reductase] + O2 = 20-hydroxy-leukotriene B4 + oxidized [NADPH--hemoprotein reductase] + H2O + H(+) [RHEA:22176]
  Cofactors: heme
  Location: Endoplasmic reticulum membrane; Peripheral membrane protein. Microsome membrane; Peripheral membrane protein
Member: Cytochrome P450 4F3, gene Cyp4f3, UniProt Q99N16
  leukotriene B4 + reduced [NADPH--hemoprotein reductase] + O2 => 18-hydroxy-leukotriene B4 + oxidized [NADPH--hemoprotein reductase] + H2O + H(+) [RHEA:53440] PMID:16380383, PMID:24632148
  leukotriene B4 + reduced [NADPH--hemoprotein reductase] + O2 => 19-hydroxy-leukotriene B4 + oxidized [NADPH--hemoprotein reductase] + H2O + H(+) [RHEA:53436] PMID:16380383, PMID:24632148
  Cofactors: heme
  Location: Endoplasmic reticulum membrane; Single-pass membrane protein. Microsome membrane; Single-pass membrane protein
  Evidence for the pathway: experimental (PMID:16380383, PMID:24632148)
